Kinetic measurements of one enzymatic reaction
Arabidopsis thaliana: glycerol-3-phosphate dehydrogenase (NAD+) (EC 1.1.1.8), GLY1 (Q949Q0). Source: Biochemical and Molecular-Genetic Characterization of SFD1s Involvement in Lipid Metabolism and Defense Signaling (PMID 22645576).
  reverse direction; rate law Michaelis-Menten; recombinant; pH 7.2, 30 °C; concentration(Glycerone phosphate) 5e-06 to 0.0002 M, Km(Glycerone phosphate) 3.3e-07 ± 1.6e-07 M, concentration(NADH) 0.00016 M, Vmax 0.0008207 ± 7.633e-05 mol s^-1 g^-1
  reverse direction
Chlamydomonas reinhardtii: glycerol-3-phosphate dehydrogenase (NAD+) (EC 1.1.1.8).
  reverse direction; rate law Michaelis-Menten; pH 7, 25 °C; concentration(Glycerone phosphate) 5e-05 to 0.0005 M, Vmax 0.0005667 mol s^-1 g^-1, concentration(NADH) 1e-05 to 7e-05 M, concentration(unknown compound) 5e-05 to 0.015 mg/ml, Km(Glycerone phosphate) 1.2e-05 M
  reverse direction; rate law Random Bi Bi; pH 7, 25 °C; concentration(NAD+) 0 to 0.00045 M, concentration(unknown compound) 5e-05 to 0.015 mg/ml, concentration(NADH) 7e-06 to 2.5e-05 M, Ki(NAD+) 8.1e-05 M, concentration(Glycerone phosphate) 5e-05 to 0.0002 M, Ki(NAD+) 0.00018 M
  reverse direction; rate law Random Bi Bi; pH 7, 25 °C; Ki(sn-Glycerol 3-phosphate) 0.0009 M, concentration(sn-Glycerol 3-phosphate) 0 to 0.03 M, concentration(NADH) 1e-05 to 0.0001 M, concentration(Glycerone phosphate) 0.0001 to 0.00025 M, Ki(sn-Glycerol 3-phosphate) 0.0047 M, concentration(unknown compound) 5e-05 to 0.015 mg/ml
  reverse direction; rate law Random Bi Bi; pH 7, 25 °C; Ki(AMP) 0.0003 to 0.00036 M, Ki(AMP) 0.00109 M, concentration(unknown compound) 5e-05 to 0.015 mg/ml, concentration(Glycerone phosphate) 2.5e-05 to 0.00025 M, concentration(AMP) 0 to 0.003 M, concentration(NADH) 1e-05 to 7e-05 M
  reverse direction; rate law Competitive inhibition; pH 7, 25 °C; concentration(Glycerone phosphate) 0 to 0.00045 M, concentration(unknown compound) 5e-05 to 0.015 mg/ml, concentration(NADH) 5e-05 M, Ki(Cl-) 0.05 M
  reverse direction; rate law Inhibition; pH 7, 25 °C; Ki(ATP) 0.0014 M, concentration(unknown compound) 5e-05 to 0.015 mg/ml, concentration(ATP) 0 to 0.005 M
Chlamydomonas reinhardtii: glycerol-3-phosphate dehydrogenase (NAD+) (EC 1.1.1.8), CHLRE_12g511150v5 (A8IKS4). Source: Kinetic properties of a sn-glycerol-3-phosphate dehydrogenase purified from the unicellular alga Chlamydomonas reinhardtii (PMID 2719977).
  reverse direction; tissue protoplast; rate law Michaelis-Menten; pH 7, 25 °C; Km(NADH) 1.6e-05 M, concentration(unknown compound) 5e-05 to 0.015 mg/ml, concentration(NADH) 5e-06 to 2e-05 M, Vmax 0.0005667 mol s^-1 g^-1, concentration(Glycerone phosphate) 0.000105 to 0.00039 M
  reverse direction; tissue protoplast; inhibited by Phosphate; rate law Random Bi Bi; pH 7, 25 °C; concentration(Phosphate) 0 to 0.02 M, Ki(Phosphate) 0.0023 M, concentration(unknown compound) 5e-05 to 0.015 mg/ml, concentration(Glycerone phosphate) 2.5e-05 to 0.00025 M, concentration(NADH) 1e-05 to 7e-05 M, Ki(Phosphate) 0.00125 to 0.001265 M
Eidolon helvum: glycerol-3-phosphate dehydrogenase (NAD+) (EC 1.1.1.8).
  reverse direction; rate law Sequential ordered Bi Bi; pH 7.5, 25 °C; concentration(Glycerone phosphate) 0.0001 to 0.0005 M, kcat/Km(Glycerone phosphate) 0.0087 ± 0.0019 M^-1 s^-1, Km(Glycerone phosphate) 0.00026 ± 5e-05 M, concentration(NADH) 1e-05 to 5e-05 M, Km(NADH) 5e-06 ± 4e-07 M, Vmax 0.00033 ± 3.6e-05 M s^-1, kcat 1.9e+04 ± 2000 s^-1, kcat/Km(NADH) 0.033 ± 0.027 M^-1 s^-1, concentration(unknown compound) 0.015 mg/ml, Vmax 0.0003333 ± 3.667e-05 katal l^-1
  forward direction; rate law Sequential ordered Bi Bi; pH 7.5, 25 °C; Vmax 1.833e-05 ± 4.5e-06 katal l^-1, Km(sn-Glycerol 3-phosphate) 0.0039 ± 0.00067 M, Vmax 1.8e-05 ± 4.5e-06 M s^-1, kcat/Km(NAD+) 8e-06 ± 7e-07 M^-1 s^-1, kcat/Km(sn-Glycerol 3-phosphate) 1.4e-06 ± 2e-07 M^-1 s^-1, kcat 51 ± 13 s^-1, Km(NAD+) 0.00065 ± 6e-05 M
  forward direction; rate law Sequential ordered Bi Bi; pH 10, 25 °C; Km(sn-Glycerol 3-phosphate) 0.0023 ± 0.00021 M, Vmax 2.833e-05 ± 6e-06 katal l^-1, kcat/Km(sn-Glycerol 3-phosphate) 3.5e-06 ± 3e-07 M^-1 s^-1, Km(NAD+) 0.0002 ± 1e-05 M, kcat 78 ± 17 s^-1, kcat/Km(NAD+) 4.1e-05 ± 3e-07 M^-1 s^-1, Vmax 2.8e-05 ± 5.9e-06 M s^-1
  reverse direction; rate law Noncompetitive product inhibition; pH 7.5, 25 °C; concentration(Glycerone phosphate) 0.0004 to 0.0006 M, concentration(sn-Glycerol 3-phosphate) 0.001 to 0.01 M, Ki(sn-Glycerol 3-phosphate) 0.0094 ± 0.0029 M
Eidolon helvum: glycerol-3-phosphate dehydrogenase (NAD+) (EC 1.1.1.8). Source: Isolation and Properties of Cytoplasmic alpha-Glycerol 3-Phosphate Dehydrogenase from the Pectoral Muscle of the Fruit Bat, Eidolon helvum (PMID 12689513).
  forward direction; tissue breast muscle; rate law Sequential ordered Bi Bi; pH 10, 25 °C; kcat/Km(NAD+) 2.3e-05 ± 6.8e-06 M^-1 s^-1, Km(sn-Glycerol 3-phosphate) 0.0026 ± 6e-05 M, kcat/Km(sn-Glycerol 3-phosphate) 3.8e-06 ± 8e-07 M^-1 s^-1, Vmax 3.1e-05 ± 6.1e-06 M s^-1, kcat 86 ± 17 s^-1, Vmax 3.167e-05 ± 6.167e-06 katal l^-1, Km(NAD+) 0.00035 ± 5e-05 M
Homo sapiens: glycerol-3-phosphate dehydrogenase (NAD+) (EC 1.1.1.8), GPD1 (P21695). Source: Molecular cloning, sequencing and expression of a cDNA encoding a human liver NAD-dependent alpha-glycerol-3-phosphate dehydrogenase (PMID 7772607).
  forward direction; tissue liver; recombinant; pH 9.5, 22 °C; Km(sn-Glycerol 3-phosphate) 9.2e-05 M, concentration(sn-Glycerol 3-phosphate) 0.001 M, Km(NAD+) 0.00014 M, concentration(NAD+) 0.06 M
Leishmania mexicana: glycerol-3-phosphate dehydrogenase (NAD+) (EC 1.1.1.8), GPD (P90551). Source: Comparative study of Leishmania mexicana and Trypanosoma brucei NAD-dependent glycerol-3-phosphate dehydrogenase (PMID 10743613).
  reverse direction; recombinant; pH 7.4, 25 °C; Km(NADH) 2.4e-05 M, concentration(NADH) 0 to 0.00042 M
  reverse direction; recombinant; pH 7.4, 25 °C; Km(Glycerone phosphate) 0.00012 M, concentration(NADH) 0.00042 M
  forward direction; recombinant; pH 9.8, 25 °C; Km(NAD+) 0.00042 M
  forward direction; recombinant; pH 9.8, 25 °C; Km(sn-Glycerol 3-phosphate) 0.0017 M
  reverse direction; inhibited by Suramin
  reverse direction; inhibited by Agaricic acid
  reverse direction; inhibited by Melarsen oxide
Mus musculus: glycerol-3-phosphate dehydrogenase (NAD+) (EC 1.1.1.8).
  forward direction; pH 7, 38 °C; Km(sn-Glycerol 3-phosphate) 3.7e-05 M, concentration(NAD+) 1.5e-05 M
  forward direction; pH 7, 26 °C; concentration(sn-Glycerol 3-phosphate) 0.0001 M, Km(NAD+) 2.2e-06 M
Mus musculus: glycerol-3-phosphate dehydrogenase (NAD+) (EC 1.1.1.8), Gpd1 (P13707). Source: Increased glucose metabolism and ATP level in brain tissue of Huntington's disease transgenic mice (PMID 18721135).
  forward direction; tissue brain; Vmax 2.833e-06 ± 4.167e-07 mol s^-1 g^-1
  forward direction; tissue brain; Vmax 2.75e-06 ± 3.167e-07 mol s^-1 g^-1
Oryctolagus cuniculus: glycerol-3-phosphate dehydrogenase (NAD+) (EC 1.1.1.8).
  reverse direction; rate law Michaelis-Menten; pH 7.5, 22 °C; Km(Glycerone phosphate) 0.00015 M, concentration(unknown compound) 3e-09 M, concentration(NADH) 0.0001 M, kcat 1000 s^-1
  forward direction; rate law Michaelis-Menten; pH 9, 22 °C; Km(sn-Glycerol 3-phosphate) 0.0005 ± 3e-05 M, concentration(NAD+) 0.001 M, kcat 12.25 s^-1, concentration(unknown compound) 2e-08 M
Oryctolagus cuniculus: glycerol-3-phosphate dehydrogenase (NAD+) (EC 1.1.1.8), GPD1 (P08507). Source: Substrate channeling in glycolysis: a phantom phenomenon (PMID 1988948).
  reverse direction; tissue muscle; rate law Sequential Bi Bi; pH 7.5, 10 °C; Kd(NADH) 7.6e-07 M, Km(Glycerone phosphate) 0.0003 M, Kd(NADH) 1.07e-06 M, Km(NADH) 2.84e-06 M
  reverse direction; tissue muscle; rate law Michaelis-Menten; concentration(NADH) 0 to 5e-06 M, concentration(Glycerone phosphate) 3e-05 to 0.0002 M, Km(NADH) 1.1e-06 to 2.7e-06 M
Oryctolagus cuniculus: glycerol-3-phosphate dehydrogenase (NAD+) (EC 1.1.1.8), GPD1 (P08507). Source: Properties of the phosphonomethyl isosteres of two phosphate ester glycolytic intermediates (PMID 4377104).
  forward direction; tissue muscle; rate law Michaelis-Menten; pH 7.5; concentration(NADH) 0.0024 M, Km(sn-Glycerol 3-phosphate) 0.0004 ± 5e-05 M, concentration(unknown compound) 0.002 to 0.008 mg/ml
Oryctolagus cuniculus: glycerol-3-phosphate dehydrogenase (NAD+) (EC 1.1.1.8), GPD1 (P08507). Source: A Study of the Kinetics and Mechanism of Rabbit Muscle L-Glycerol 3-Phosphate Dehydrogenase (PMID 4377219).
  forward direction; tissue muscle; rate law Dalziel equation for two substrate reaction; pH 6, 25 °C; concentration(sn-Glycerol 3-phosphate) 0 to 0.0005 M, unknown(sn-Glycerol 3-phosphate) 0.0031 M s, unknown 46 s, Km(NAD+) 6.3e-07 M, unknown 2.4e-08 M^2 s, Km(sn-Glycerol 3-phosphate) 6.8e-05 M, unknown(NAD+) 2.9e-05 M s, concentration(NAD+) 0 to 0.000202 M
  forward direction; tissue muscle; rate law Dalziel equation for two substrate reaction; pH 7, 25 °C; unknown 0.32 s, unknown(sn-Glycerol 3-phosphate) 3e-05 M s, unknown 9.6e-09 M^2 s, Km(sn-Glycerol 3-phosphate) 9.4e-05 M, Km(NAD+) 1.85e-05 M, unknown(NAD+) 5.94e-06 M s, concentration(NAD+) 0 to 0.000202 M, concentration(sn-Glycerol 3-phosphate) 0 to 0.0005 M
  forward direction; tissue muscle; rate law Dalziel equation for two substrate reaction; pH 8, 25 °C; Km(sn-Glycerol 3-phosphate) 0.00085 M, unknown(sn-Glycerol 3-phosphate) 2.2e-05 M s, unknown 9e-09 M^2 s, concentration(sn-Glycerol 3-phosphate) 0 to 0.0005 M, unknown 0.026 s, unknown(NAD+) 7.5e-07 M s, Km(NAD+) 2.9e-05 M, concentration(NAD+) 0 to 0.000202 M
  forward direction; tissue muscle; rate law Dalziel equation for two substrate reaction; pH 9, 25 °C; concentration(NAD+) 0 to 0.000202 M, Km(sn-Glycerol 3-phosphate) 0.00084 M, Km(NAD+) 3.1e-05 M, unknown(NAD+) 5e-07 M s, unknown 6.3e-09 M^2 s, unknown(sn-Glycerol 3-phosphate) 8.6e-06 M s, unknown 0.016 s, concentration(sn-Glycerol 3-phosphate) 0 to 0.0005 M
  reverse direction; tissue muscle; rate law Dalziel equation for two substrate reaction; pH 6, 25 °C; concentration(Glycerone phosphate) 0 to 0.001 M, unknown 0.178 s, unknown 8e-13 M^2 s, unknown(Glycerone phosphate) 3e-05 M s, Km(Glycerone phosphate) 0.00017 M, Km(NADH) 4.2e-07 M, unknown(NADH) 7.5e-08 M s, concentration(NADH) 0 to 9.5e-06 M
  reverse direction; tissue muscle; rate law Dalziel equation for two substrate reaction; pH 7, 25 °C; Km(NADH) 1.2e-06 M, Km(Glycerone phosphate) 6.3e-05 M, concentration(Glycerone phosphate) 0 to 0.001 M, unknown(NADH) 3.1e-08 M s, unknown 2.1e-12 M^2 s, unknown 0.026 s, unknown(Glycerone phosphate) 1.6e-06 M s, concentration(NADH) 0 to 9.5e-06 M
  reverse direction; tissue muscle; rate law Dalziel equation for two substrate reaction; pH 8, 25 °C; Km(Glycerone phosphate) 0.00023 M, concentration(NADH) 0 to 9.5e-06 M, Km(NADH) 8.1e-06 M, concentration(Glycerone phosphate) 0 to 0.001 M, unknown(Glycerone phosphate) 1.83e-06 M s, unknown 1.19e-11 M^2 s, unknown(NADH) 6.4e-08 M s, unknown 0.0079 s
  reverse direction; tissue muscle; rate law Dalziel equation for two substrate reaction; pH 9, 25 °C; concentration(NADH) 0 to 9.5e-06 M, unknown 3.2e-11 M^2 s, Km(Glycerone phosphate) 0.0012 M, Km(NADH) 9.2e-06 M, unknown 0.0084 s, unknown(NADH) 7.7e-08 M s, concentration(Glycerone phosphate) 0 to 0.001 M, unknown(Glycerone phosphate) 1e-05 M s
Plasmodium falciparum: glycerol-3-phosphate dehydrogenase (NAD+) (EC 1.1.1.8). Source: Construction and validation of a detailed kinetic model of glycolysis in Plasmodium falciparum (PMID 25693925).
  reverse direction
Saccharomyces cerevisiae: glycerol-3-phosphate dehydrogenase (EC 1.1.5.3).
  reverse direction; concentration(Fructose 1,6-bisphosphate) 0.004583 M, concentration(NADH) 8.671e-05 M, concentration(sn-Glycerol 3-phosphate) 0.000274 M, concentration(Glycerone phosphate) 0.001161 M, Km(ATP) 0.00073 M, concentration(NAD+) 0.001503 M, Km(NADH) 2.3e-05 M, Km(sn-Glycerol 3-phosphate) 0.0012 M, Vmax 0.0007833 M s^-1, concentration(ADP) 0.00129 M, Km(NAD+) 0.00093 M, Km(ADP) 0.002 M, Km(Fructose 1,6-bisphosphate) 0.0048 M, Km(Glycerone phosphate) 0.00054 M, concentration(ATP) 0.00429 M, Keq 1e+04
Saccharomyces cerevisiae: glycerol-3-phosphate dehydrogenase (EC 1.1.5.3), GUT2 (P32191). Source: Kinetic regulation of the mitochondrial glycerol-3-phosphate dehydrogenase by the external NADH dehydrogenase in Saccharomyces cerevisiae (PMID 12032156).
  forward direction; rate law Michaelis-Menten; pH 6.8; Km(sn-Glycerol 3-phosphate) 0.034 ± 0.004 M, Vmax 3.993e-05 ± 2.3e-06 mol s^-1 g^-1, Vmax/Km(sn-Glycerol 3-phosphate) 0.001167 ± 0.00015 l g^-1 s^-1
  forward direction; rate law Michaelis-Menten; pH 6.8; Km(sn-Glycerol 3-phosphate) 0.023 ± 0.004 M, Vmax/Km(sn-Glycerol 3-phosphate) 0.002067 ± 0.0003667 l g^-1 s^-1, Vmax 4.763e-05 ± 2.4e-06 mol s^-1 g^-1
Trypanosoma brucei: glycerol-3-phosphate dehydrogenase (NAD+) (EC 1.1.1.8), Tb08.28L1.740;Tb927.8.3530 (Q57YW0). Source: Comparative study of Leishmania mexicana and Trypanosoma brucei NAD-dependent glycerol-3-phosphate dehydrogenase (PMID 10743613).
  reverse direction; pH 7.4, 25 °C; Km(NADH) 1e-05 M, concentration(NADH) 0 to 0.00042 M
  reverse direction; pH 7.4, 25 °C; concentration(NADH) 0.00042 M, Km(Glycerone phosphate) 0.0001 M
  forward direction; pH 9.8, 25 °C; Km(NAD+) 0.00032 M
  forward direction; pH 9.8, 25 °C; Km(sn-Glycerol 3-phosphate) 0.00225 M
  reverse direction; inhibited by NaCl; rate law Competitive inhibition; pH 7.4, 25 °C; concentration(NADH) 0.00042 M, Ki(NaCl) 0.07 M, Km(Glycerone phosphate) 0.0009 M
  reverse direction; inhibited by Suramin
  reverse direction; inhibited by Agaricic acid
  reverse direction; inhibited by Melarsen oxide
Ustilago maydis: glycerol-3-phosphate dehydrogenase (NAD+) (EC 1.1.1.8). Source: Glycolysis in Ustilago maydis (PMID 18803552).
  reverse direction

Reaction: NAD+ + sn-Glycerol 3-phosphate <-> Glycerone phosphate + NADH + H+ (SABIO-RK)